Pathway figure: Effects of Visceral Adiposity on Glycerol Pathways in Gluconeogenesis
Paper: Effects of Visceral Adiposity on Glycerol Pathways in Gluconeogenesis. Ian J. Neeland, et al. Metabolism. ;67:80-89. PMC5244471, Figure 2
Text mining of the figure suggests these Homo sapiens genes: C1R, RASA1, C1QB, C1QA, C1S, C1QC

Caption: Glycerol-gluconeogenesis is directly interrogated by determining the fraction of 13C3 enrichment in blood glucose using NMR spectroscopic quantification of 13C-labeled glucose isotopomers. Total 13C enrichment in plasma glucose is measured by the sum of all glucose isotopomers with excess 13C. Additional information about specific pathways is derived from specific glucose isotopomers. Initially, glycerol is phosphorylated in the liver by glycerol kinase and is converted to DHAP and GA3P. Direct production of glucose via gluconeogenesis occurs by condensation of DHAP and GA3P to form carbons 1–3 and 4–6 of glucose, respectively. Therefore, quantification of [1,2,3-13C3] glucose and of [4,5,6-13C3] glucose reflects primarily direct hepatic gluconeogenesis from ingested [U-13C3] glycerol (black filled circles). Passage of [1,2,3-13C3] G6P through the PPP produces [1,2-13C2] F6P and subsequently [1,2-13C2] glucose so that the quantification of [1,2-13C2] glucose reflects PPP activity (red filled circles). Metabolism of [U-13C3] glycerol to [U-13C3] pyruvate followed by either decarboxylation to [U-13C2] acetyl-CoA or carboxylation to [1,2,3-13C3] oxaloacetate allows rearrangement of 13C in the TCA cycle to form PEP. Two possible PEP isotopomers through glycerol metabolism in the TCA cycle are [1,2-13C2]- and [2,3-13C2] PEP. Conversion to PEP and metabolism to glucose will produce [4,5-13C2]- or [5,6-13C2] glucose (green filled circles). Since the PPP does not disrupt carbon-carbon bonds in carbons 4–6 of glucose, the presence of [4,5-13C2]- or [5,6-13C2] glucose indicates metabolism of [U-13C3] glycerol through the TCA cycle prior to gluconeogenesis. DHAP= dihydroxyacetone phosphate; GA3P= glyceraldehyde 3-phosphate; G6P=glucose 6-phosphate; F6P= fructose 6-phosphate; NMR=nuclear magnetic resonance; PEP= phosphoenolpyruvate; PPP=pentose phosphate pathway, TCA=tricarboxylic acid; TPI= triose phosphate isomerase
